Text mining of the figure suggests these Homo sapiens genes: PTEN, EGFR, MTOR, RB1, CDK4, CDK6, AURKA, LATS2, LATS1, SMAD4, PMM2, TF, HDAC4, NF1, CYP19A1, BCAR4, COL11A1, CDK2, TP53, BRCA2, BRCA1, ATM, ATR, CHEK2

Caption: The main mechanisms of resistance to ET and/or CDK4/6is in advanced ER+/HER2− breast cancer. (a) These include ERBB2, FGFR1/2, EGFR, IGFR1, and NOTCH; (b) in Akt1, PI3KCA, PTEN, HRAS, KRAS, and NRAS; (c) ESR1 Y537S/Y537N mutations; RTK: receptor tyrosine kinase; PI3K: phosphoinositide 3 kinase; PTEN: phosphatase and tensin homolog; Akt: protein kinase B; mTOR: mammalian target of rapamycin; EGFR: epidermal growth factor receptor; ERBB2: receptor tyrosine-protein kinase erbB2; FGFR1/2: fibriblast growth factor receptor 1/2; IGFR1: insulin-like growth factor receptor 1; NOTCH: notch signaling pathway; MAPK: mitogen-activated protein kinase; Rb: retinoblastoma; RAS: rat sarcoma virus protein superfamily; NF1: neurofibromatosis type 1 gene; RAF: rapidly accelerated fibrosarcoma protein kinase; MEK: mitogen-activated protein kinase kinase; ERK: extracellular signal-regulated kinase; FAT1: protein encoded by FAT gene that takes part of the cadherin superfamily proteins; MST1/2: macrophage-stimulating protein 1/2; LATS1/2: large tumor suppressor kinase 1/2; YAP: yes-associated protein-1; TAZ: transcriptional adaptor putative zinc finger; TEAD: TEA domain family member; CDK: cyclin-dependent kinase; p: protein; SMAD4: smad family member 4; PMM2 m.r.; phosphomannomutase 2 metabolic reprogramming; APOBEC3 g.a.: apolipoprotein B mRNA-editing enzyme, catalytic subunit 3, genetic alteration; PKMYT: membrane-associated tyrosine and threonine specific cdc 2-inhibitory kinase; MYSM1: Myblike, SWIRM and MNP domain 1; MNX1: motor neuron and pancreas homeobox 1; ACC1 m.r.: acetyl-CoA carboxylase 1 metabolic reprogramming; CYP19A1: member of the cytochrome P450 superfamily; MLL3 g.a.: myeloid lymphoid or mixed lineage leukemia protein 3 genetic alterations; COLL11A1: collagen, type XI, alpha 1; BCAR4: breast cancer anti-estrogen resistance protein 4; RFC3: replication factor C subunit 3; AEs: anti-estrogens; ERalpha: estrogen receptor alpha; ERE: estrogen receptor element; TATA: tiamine-adenine sequence; c-myc: family of genes overexpressed in various cancers and homologous with an avian virus; circHIAT1: circular RNA HIAT1; miR-19a-3p: microRNA 19a-3p; CADM2: cell adhesion molecule 2; NF-κB: nuclear factor kappa-light chain enhancer of activated B cells; AP-1: activating protein-1; E2F: transcription factor E2F; t.f.: franscription factor; HDAC: hystone deacetylase; LncRNA: long non-coding RNA; AURKA: aurora kinase A; CCNE1/2: genes encoding cyclin E1/E2 proteins; DNMT1: DNA methyltransferase 1; DDR: DNA damage repair; BRCA1/2: breast cancer type 1/2 genes; HRR: homologous recombination repair; HRD: homologous repair deficiency; TP53: tumor protein 53; DDCKPS: DNA damage checkpoints signaling; ATM: part of serine/threonine protein kinase ATM; ATR: ataxia-teleangectasia and RAD3 related; CHEK2: checkpoint kinase 2; PD-L1: programmed death ligand 1; TILs: tumor-infiltrating lymphocytes; IRPS: interferon-related palbociclib-resistance signature; IL: interleukin; P: phosphorylation. increase. Decrease. (Also see text)
Paper: Molecular Mechanisms and Therapeutic Strategies to Overcome Resistance to Endocrine Therapy and CDK4/6 Inhibitors in Advanced ER+/HER2− Breast Cancer. Paola Ferrari, et al. Int J Mol Sci. 2025 Apr;26(7). PMC11989623, F2
Pathway figure: Main mechanisms of resistance to ET and/or CDK4/6is in advanced ER+/HER2− breast cancer
